Organism: Pseudomonas aeruginosa PAO1
Location: Cytoplasmic
General function: phosphorelay signal transduction system, regulation of transcription, DNA-templated, negative regulation of transcription, DNA-templated
Specific function: DNA binding, phosphorelay response regulator activity

## Gene Ontology
Function: DNA binding; phosphorelay response regulator activity
Process: phosphorelay signal transduction system; regulation of transcription, DNA-templated; negative regulation of transcription, DNA-templated

Protein: two-component response regulator, CopR two-component response regulator, CopR (copR, PA2809); also called copR